Pathway figure: Model of the cell survival pathway activated in mutant htt                                         cells upon MT depolymerization
Paper: Mutant Huntingtin Alters Cell Fate in Response to Microtubule                     Depolymerization via the GEF-H1-RhoA-ERK Pathway. Hemant Varma, et al. J Biol Chem. 2010 Nov 26;285(48):37445-37457. PMC2988350, FIGURE 8
Text mining of the figure suggests these Homo sapiens genes: RHOD, ROCK1, ROCK2, ARHGEF2, MAPK3, MAPK1, HTT

Caption: Model of the cell survival pathway activated in mutant htt cells upon MT depolymerization. MT depolymerization releases GEF-H1 that activates RhoA by inducing exchange of GTP for GDP on RhoA. GTP-bound RhoA activates downstream ROCK, which up-regulates CTGF and activates ERK survival signaling. It is possible that mediators (X), in addition to CTGF, link GEF-H1-Rho-ROCK to ERK.
